Caption: . Schematic diagram showing the possible mechanisms by which nerve injury activates β-catenin signaling to induce the release and synthesis of substance P in ipsilateral L5 DRG.
Paper: Up-Regulation of the Biosynthesis and Release of Substance P through Wnt/β-Catenin Signaling Pathway in Rat Dorsal Root Ganglion Cells. Yu-Sang Li, et al. PLoS One. 2015;10(6):e0129701. PMC4459973, F5
Pathway figure: Up-Regulation of the Biosynthesis and Release of Substance P through Wnt/Beta-Catenin Signaling Pathway in Rat Dorsal Root Ganglion Cells
